Curated chemical-gene interactions, Comparative Toxicogenomics Database
Organism: Rattus norvegicus

Interactions in context:
- the compound inhibits the reaction [Ketamine results in decreased expression of CDH1 protein] (PMID 28331066)
- the compound inhibits the reaction [Ketamine results in increased expression of FN1 protein] (PMID 28331066)
- the compound inhibits the reaction [Ketamine results in increased expression of VIM protein] (PMID 28331066)

Effects on cell and tissue processes:
- the compound inhibits the reaction [Ketamine affects micturition], in Urinary Bladder (PMID 28331066)
- the compound inhibits the reaction [Ketamine results in increased positive regulation of epithelial to mesenchymal transition], in Urinary Bladder (PMID 28331066)

Compound: 2-(5-benzo(1,3)dioxol-5-yl-2-tert-butyl-3H-imidazol-4-yl)-6-methylpyridine hydrochloride (MeSH C519132)
